NDUFC2-KCTD14 (Homo sapiens): relations recorded in Comparative Toxicogenomics Database

NDUFC2-KCTD14 is affected by aflatoxin M1 [PMID 30928695]; entinostat [PMID 26272509]; phenylmercury acetate [PMID 26272509]; valproic acid [PMID 26272509].